Toluene
Canis lupus familiaris, Comparative Toxicogenomics Database, MeSH D014050

Interactions in context:
- CYP2B1 protein affects the metabolism of Toluene (PMID 8592870)
- Metyrapone inhibits the reaction [CYP2B1 protein affects the metabolism of Toluene] (PMID 8592870)
- Secobarbital inhibits the reaction [CYP2B1 protein affects the metabolism of Toluene] (PMID 8592870)
- CYP2B2 protein affects the metabolism of Toluene (PMID 8592870)
- CYP2C11 protein affects the metabolism of Toluene (PMID 8592870)
- CYP2C6 protein affects the metabolism of Toluene (PMID 8592870)
- CYP2E1 protein affects the metabolism of Toluene (PMID 8592870)
- Ditiocarb inhibits the reaction [CYP2E1 protein affects the metabolism of Toluene] (PMID 8592870)
- Fomepizole inhibits the reaction [CYP2E1 protein affects the metabolism of Toluene] (PMID 8592870)
